Compound: 3-Hydroxy-L-kynurenine
KEGG compound C03227

Properties:
Formula: C10H12N2O4
Exact mass: 224.0797
Mol weight: 224.21

Reactions:
L-Kynurenine + Oxygen + NADPH + H+ <=> 3-Hydroxy-L-kynurenine + NADP+ + H2O (R01960, EC 1.14.13.9)
3-Hydroxy-L-kynurenine + H2O <=> 3-Hydroxyanthranilate + L-Alanine (R02668, EC 3.7.1.3)
3-Hydroxy-L-kynurenine + 2-Oxoglutarate <=> 4-(2-Amino-3-hydroxyphenyl)-2,4-dioxobutanoate + L-Glutamate (R04171, EC 2.6.1.7)
3-Hydroxy-L-kynurenine <=> 3-Hydroxykynurenamine + CO2 (R04172, EC 4.1.1.-)
3-Hydroxy-L-kynurenine + Glyoxylate <=> Xanthurenic acid + Glycine + H2O (R12693, EC 2.6.1.63)
3-Hydroxy-L-kynurenine + Glyoxylate <=> 4-(2-Amino-3-hydroxyphenyl)-2,4-dioxobutanoate + Glycine (R12694, EC 2.6.1.63)

Pathways:
Tryptophan metabolism (map00380)
Metabolic pathways (map01100)
Biosynthesis of cofactors (map01240)

Modules:
Tryptophan metabolism, tryptophan => kynurenine => 2-aminomuconate (M00038)
NAD biosynthesis, tryptophan => quinolinate => NAD (M00912)

Cross-references:
CAS: 606-14-4
PubChem: 6099
KNApSAcK: C00007443
PDB-CCD: 3DJ[PDBj]
NIKKAJI: J14.711G
